Response to RNA virus by crp 1-7 in D.rerio
Organism: Danio rerio
Type: Gene Ontology causal activity model

Activities:
1. activity of crp1 [direct assay: PMID 28915434]
   is causally upstream of or within defense response to virus [direct assay: PMID 28915434]

2. activity of crp5 [direct assay: PMID 28915434]
   is causally upstream of or within defense response to virus [direct assay: PMID 28915434]

3. activity of crp2 [direct assay: PMID 28915434]
   is causally upstream of or within defense response to virus [direct assay: PMID 28915434]

4. activity of crp3 [direct assay: PMID 28915434]
   is causally upstream of or within defense response to virus [direct assay: PMID 28915434]

5. activity of crp4 [direct assay: PMID 28915434]
   is causally upstream of or within defense response to virus [direct assay: PMID 28915434]

6. activity of crp6 [direct assay: PMID 28915434]
   is causally upstream of or within defense response to virus [direct assay: PMID 28915434]

7. activity of crp7 [direct assay: PMID 28915434]
   is causally upstream of or within defense response to virus [direct assay: PMID 28915434]

Gene products: crp1, crp2, crp3, crp4, crp5, crp6, crp7